Organism: Uncinocarpus reesii (strain UAMH 1704) (Gymnoascus siglerae)

Sub-pathway: protein N(6)-(lipoyl)lysine from octanoyl-[acyl-carrier-protein]
Step 2 of 2: Lipoyl synthase, mitochondrial, gene UREG_00501, UniProt C4JE77, EC 2.8.1.8
  [[Fe-S] cluster scaffold protein carrying a second [4Fe-4S](2+) cluster] + N(6)-octanoyl-L-lysyl-[protein] + 2 oxidized [2Fe-2S]-[ferredoxin] + 2 S-adenosyl-L-methionine + 4 H(+) = [[Fe-S] cluster scaffold protein] + N(6)-[(R)-dihydrolipoyl]-L-lysyl-[protein] + 4 Fe(3+) + 2 hydrogen sulfide + 2 5'-deoxyadenosine + 2 L-methionine + 2 reduced [2Fe-2S]-[ferredoxin] [RHEA:16585]
  Cofactors: [4Fe-4S] cluster
  Location: Mitochondrion
  Evidence for the pathway: by sequence model

Pathway: protein lipoylation via endogenous pathway (protein modification) in Uncinocarpus reesii (strain UAMH 1704) (Gymnoascus siglerae).
